TP53I11 (Homo sapiens): relations recorded in Comparative Toxicogenomics Database
Pathway Commons computed the links between genes from records about chemicals. Many just mean that two genes share a chemical or a treatment in the cited papers.

TP53I11 has its expression controlled by DDIT4-AS1 [PMID 33656867].
TP53I11 is affected by 17beta-estradiol [PMID 15757668, 23019147]; 2,3,7,8-tetrachlorodibenzodioxine [PMID 22298810, 29704546, 30096437]; 3,3',4,4'-tetrachlorobiphenyl [PMID 20638727]; Arsenic [PMID 18414638]; Arsenic Trioxide [PMID 12883691, 15225615, 15761015, 19333544]; CH-223191 [PMID 29704546]; FR900359 [PMID 37730182]; N(alpha)-methyl-L-tryptophan [PMID 31054353]; Resveratrol [PMID 23557933]; S-(1,2-dichlorovinyl)-L-cysteine [PMID 35811015]; acrylamide [PMID 32763439]; actinomycin D [PMID 19333544]; aflatoxin B1 [PMID 22100608]; all-trans-retinoic acid [PMID 33167477]; benzo[a]pyrene [PMID 27901495, 32234424, 34015484]; bisphenol A [PMID 31601247, 33670352]; cadmium atom [PMID 35301059]; carbamazepine [PMID 25979313]; cisplatin [PMID 27392435]; cycloheximide [PMID 19333544]; daidzein [PMID 15757668, 27424125]; daidzein 7-O-beta-D-glucoside [PMID 27424125]; diazinon [PMID 22964155]; disodium selenite [PMID 18175754]; folic acid [PMID 21867686].
TP53I11 is affected by fonofos [PMID 22847954]; genistein [PMID 15757668, 27424125]; genistein 7-O-beta-D-glucoside [PMID 27424125]; glycidyl methacrylate [PMID 36641056]; glycitein [PMID 15757668, 27424125]; glycitin [PMID 27424125]; lead(0) [PMID 19921347]; lipopolysaccharide [PMID 35811015]; ozone [PMID 35430440]; paracetamol [PMID 26690555, 29067470, 33387578]; parathion [PMID 22847954]; raloxifene hydrochloride [PMID 14699072]; silicon dioxide [PMID 25895662]; sulforaphane [PMID 31838189]; sunitinib [PMID 31533062]; tamoxifen [PMID 14699072]; terbufos [PMID 22847954]; valproic acid [PMID 28001369].